(3R)-hydroxy-(11Z,14Z,17Z,20Z)-hexacosatetraenoyl-CoA (cpd40716) in ModelSEED biochemistry

formula C47H74N7O18P3S, charge -4; SMILES CCCCC/C=C\C/C=C\C/C=C\C/C=C\CCCCCCC[C@@H](O)CC(=O)SCCNC(=O)CCNC(=O)[C@H](O)C(C)(C)COP(=O)([O-])OP(=O)([O-])OC[C@H]1O[C@@H](n2cnc3c(N)ncnc32)[C@H](O)[C@@H]1OP(=O)([O-])[O-]; InChIKey JGQXTWKIPSTHPW-RRFHJBMGSA-J

Synonyms: (3R,11Z,14Z,17Z,20Z)-3-hydroxyhexacosatetraenoyl-coenzyme A(4-); (R)-3-OH-C26:4(omega-6)-CoA(4-); (R)-3-hydroxy-(11Z,14Z,17Z,20Z)-hexacosatetraenoyl-CoA(4-); (R)-3-hydroxy-(11Z,14Z,17Z,20Z)-hexacosatetraenoyl-coenzyme A(4-); 3'-phosphonatoadenosine 5'-{3-[(3R)-3-hydroxy-4-({3-[(2-{[(3R,11Z,14Z,17Z,20Z)-3-hydroxyhexacosa-11,14,17,20-tetraenoyl]sulfanyl}ethyl)amino]-3-oxopropyl}amino)-2,2-dimethyl-4-oxobutyl] diphosphate}; D-3-hydroxy-(11Z,14Z,17Z,20Z)-hexacosatetraenoyl-CoA(4-)

ChEBI 76420

Formed in:
- NADPH + H+ + 3-oxo-(11Z,14Z,17Z,20Z)-hexacosatetraenoyl-CoA <=> NADP + (3R)-hydroxy-(11Z,14Z,17Z,20Z)-hexacosatetraenoyl-CoA (rxn50965)
Consumed in:
- (3R)-hydroxy-(11Z,14Z,17Z,20Z)-hexacosatetraenoyl-CoA <=> H2O + (2E,11Z,14Z,17Z,20Z)-hexacosapentaenoyl-CoA (rxn50966)